Caption: Summary‐ central metabolism modifications. A simplified diagram of the main N‐ and C‐ metabolism shifts observed in the central metabolism of Paxillus involutus mycelia grown under abiotic stress conditions. The main metabolic processes are marked in the figure (glycolysis, urea cycle, TCA cycle—the tricarboxylic acid cycle; PPP—the pentose phosphate pathway; GS/GOGAT—glutamine synthetase/glutamate synthase pathway). Red names: Compounds identified as more abundant in mycelia exposed to low temperature; green names—compounds found to be less abundant both in mycelia exposed to low temperature, both compared to controls (for details, see Appendix C). The thicker lines and metabolites highlighted in bold represent the presumed most important components of N uptake (suggested by increased N levels) in P. involututs mycelia grown under low temperature stress. The processes relating to presumed N uptake (reflected in observed increased N level) and C‐skeleton biosynthesis are marked in the figure. The N and C sources present in the MMN medium (maltose, glucose and NH4 +) are marked by the circles. All P. involutus mycelia were grown in the same agar medium (MMN), supplemented with NH4 + as the sole N source (Kottke et al. 1987). Note that amino acid (AA) biosynthesis also occurred via intermediates of glycolysis
Paper: Low Temperature Enhances N‐Metabolism in Paxillus involutus Mycelia In Vitro: Evidence From an Untargeted Metabolomic Study. Agnieszka Szuba, et al. Environ Microbiol. 2025 Aug 12;27(8). PMC12343193, F8
Pathway figure: Summary‐ central metabolism modifications
